# Hapalindole H
KEGG compound C21838

## Reactions
* 3-Geranyl-3-[(Z)-2-isocyanoethenyl]-1H-indole <=> Hapalindole H (R12004, EC 5.5.1.31)
